Caption: Management of beta-blockers in ADHF. This flowchart outlines the decision-making process for managing beta-blocker therapy in patients with ADHF. The pathway distinguishes between patients already on beta-blockers and those who are not, considering their hemodynamic state. Key steps include assessing signs of hypoperfusion, such as elevated lactate levels, reduced urine output, low cardiac index, and volume overload. Management options include continuing, adjusting, or discontinuing beta-blockers based on clinical presentation, with specific interventions for cardiogenic shock and recurrent arrhythmias. In cases of hemodynamic instability without hypoperfusion, beta-blockers may be continued cautiously. Initiation of beta-blockers in naïve patients is recommended only after stabilization, typically 24 hours after achieving control of congestion and perfusion
Paper: Advances and controversies in acute decompensated heart failure treatment: beta-blocker roles, emerging devices, and future directions. Fathi Milhem, et al. Ann Med Surg (Lond). 2025 Sep;87(9). PMC12401334, F5
Pathway figure: Management of beta-blockers in ADHF
